Kifc2 (MGI:MGI:109187)
Organism: Mus musculus
Type: Gene Ontology causal activity model

Other statements:
- Kifc2 (located in not endocytic vesicle (part of liver)) [PMID 17360972]